transcription factor TFIIE complex
Organism: Saccharomyces cerevisiae S288C
Source: CYC2008 curated catalogue

Subunits:
TFA1
TFA2

Method: Co-purification
References: PMID 1429681